jinfukang (part 3 of 14)
Homo sapiens, Comparative Toxicogenomics Database, MeSH C544151

- [Cisplatin co-treated with jinfukang] results in increased expression of ASB13 mRNA (PMID 27392435)
- [Cisplatin co-treated with jinfukang] results in increased expression of ASB16 mRNA (PMID 27392435)
- [Cisplatin co-treated with jinfukang] results in increased expression of ASB16-AS1 mRNA (PMID 27392435)
- [Cisplatin co-treated with jinfukang] results in increased expression of ASB9 mRNA (PMID 27392435)
- [Cisplatin co-treated with jinfukang] results in decreased expression of ASGR1 mRNA (PMID 27392435)
- [Cisplatin co-treated with jinfukang] results in increased expression of ASIC1 mRNA (PMID 27392435)
- [Cisplatin co-treated with jinfukang] results in decreased expression of ASIC3 mRNA (PMID 27392435)
- [Cisplatin co-treated with jinfukang] results in decreased expression of ASIC4 mRNA (PMID 27392435)
- [Cisplatin co-treated with jinfukang] results in decreased expression of ASPHD1 mRNA (PMID 27392435)
- [Cisplatin co-treated with jinfukang] results in increased expression of ASRGL1 mRNA (PMID 27392435)
- [Cisplatin co-treated with jinfukang] results in increased expression of ASS1 mRNA (PMID 27392435)
- [Cisplatin co-treated with jinfukang] results in decreased expression of ATAD2 mRNA (PMID 27392435)
- [Cisplatin co-treated with jinfukang] results in decreased expression of ATAD2B mRNA (PMID 27392435)
- [Cisplatin co-treated with jinfukang] results in increased expression of ATAT1 mRNA (PMID 27392435)
- Cisplatin promotes the reaction [jinfukang results in decreased expression of ATF3 mRNA] (PMID 27392435)
- jinfukang promotes the reaction [Cisplatin results in decreased expression of ATF3 mRNA] (PMID 27392435)
- [Cisplatin co-treated with jinfukang] results in increased expression of ATF6B mRNA (PMID 27392435)
- [Cisplatin co-treated with jinfukang] results in increased expression of ATG13 mRNA (PMID 27392435)
- [Cisplatin co-treated with jinfukang] results in increased expression of ATG16L2 mRNA (PMID 27392435)
- [Cisplatin co-treated with jinfukang] results in decreased expression of ATP10A mRNA (PMID 27392435)
- [Cisplatin co-treated with jinfukang] results in decreased expression of ATP13A3 mRNA (PMID 27392435)
- [Cisplatin co-treated with jinfukang] results in increased expression of ATP23 mRNA (PMID 27392435)
- [Cisplatin co-treated with jinfukang] results in decreased expression of ATP2A1 mRNA (PMID 27392435)
- [Cisplatin co-treated with jinfukang] results in decreased expression of ATP2A3 mRNA (PMID 27392435)
- [Cisplatin co-treated with jinfukang] results in decreased expression of ATP2B1 mRNA (PMID 27392435)
- [Cisplatin co-treated with jinfukang] results in decreased expression of ATP2B1-AS1 mRNA (PMID 27392435)
- [Cisplatin co-treated with jinfukang] results in increased expression of ATP6V0D2 mRNA (PMID 27392435)
- [Cisplatin co-treated with jinfukang] results in increased expression of ATP6V0E2 mRNA (PMID 27392435)
- [Cisplatin co-treated with jinfukang] results in decreased expression of ATP6V1B1 mRNA (PMID 27392435)
- [Cisplatin co-treated with jinfukang] results in decreased expression of ATP8B5P mRNA (PMID 27392435)
- [Cisplatin co-treated with jinfukang] results in increased expression of ATPSCKMT mRNA (PMID 27392435)
- [Cisplatin co-treated with jinfukang] results in decreased expression of ATXN1 mRNA (PMID 27392435)
- [Cisplatin co-treated with jinfukang] results in decreased expression of ATXN2 mRNA (PMID 27392435)
- [Cisplatin co-treated with jinfukang] results in decreased expression of ATXN7L1 mRNA (PMID 27392435)
- [Cisplatin co-treated with jinfukang] results in decreased expression of AUTS2 mRNA (PMID 27392435)
- [Cisplatin co-treated with jinfukang] results in decreased expression of AVIL mRNA (PMID 27392435)
- [Cisplatin co-treated with jinfukang] results in decreased expression of AZIN1 mRNA (PMID 27392435)
- [Cisplatin co-treated with jinfukang] results in increased expression of AZU1 mRNA (PMID 27392435)
- [Cisplatin co-treated with jinfukang] results in increased expression of B3GNT3 mRNA (PMID 27392435)
- [Cisplatin co-treated with jinfukang] results in decreased expression of B3GNT5 mRNA (PMID 27392435)
- [Cisplatin co-treated with jinfukang] results in increased expression of B4GAT1 mRNA (PMID 27392435)
- [Cisplatin co-treated with jinfukang] results in decreased expression of BAAT mRNA (PMID 27392435)
- [Cisplatin co-treated with jinfukang] results in increased expression of BACE2 mRNA (PMID 27392435)
- [Cisplatin co-treated with jinfukang] results in increased expression of BAIAP3 mRNA (PMID 27392435)
- [Cisplatin co-treated with jinfukang] results in decreased expression of BARD1 mRNA (PMID 27392435)
- [Cisplatin co-treated with jinfukang] results in decreased expression of BAZ2B mRNA (PMID 27392435)
- [Cisplatin co-treated with jinfukang] results in increased expression of BBLN mRNA (PMID 27392435)
- [Cisplatin co-treated with jinfukang] results in increased expression of BBS1 mRNA (PMID 27392435)
- [Cisplatin co-treated with jinfukang] results in increased expression of BBS2 mRNA (PMID 27392435)
- [Cisplatin co-treated with jinfukang] results in decreased expression of BBS9 mRNA (PMID 27392435)
- [Cisplatin co-treated with jinfukang] results in decreased expression of BCAR3 mRNA (PMID 27392435)
- [Cisplatin co-treated with jinfukang] results in increased expression of BCHE mRNA (PMID 27392435)
- [Cisplatin co-treated with jinfukang] results in increased expression of BCKDHA mRNA (PMID 27392435)
- [Cisplatin co-treated with jinfukang] results in increased expression of BCKDHB mRNA (PMID 27392435)
- [Cisplatin co-treated with jinfukang] results in increased expression of BCKDK mRNA (PMID 27392435)
- Cisplatin promotes the reaction [jinfukang results in decreased expression of BCL2 mRNA] (PMID 27392435)
- jinfukang promotes the reaction [Cisplatin results in decreased expression of BCL2 mRNA] (PMID 27392435)
- Cisplatin promotes the reaction [jinfukang results in decreased expression of BCL2L10 mRNA] (PMID 27392435)
- jinfukang promotes the reaction [Cisplatin results in decreased expression of BCL2L10 mRNA] (PMID 27392435)
- [Cisplatin co-treated with jinfukang] results in increased expression of BCL2L11 mRNA (PMID 27392435)
- [Cisplatin co-treated with jinfukang] results in increased expression of BCO2 mRNA (PMID 27392435)
- [Cisplatin co-treated with jinfukang] results in decreased expression of BCOR mRNA (PMID 27392435)
- [Cisplatin co-treated with jinfukang] results in decreased expression of BCYRN1 mRNA (PMID 27392435)
- [Cisplatin co-treated with jinfukang] results in decreased expression of BDKRB2 mRNA (PMID 27392435)
- Cisplatin promotes the reaction [jinfukang results in decreased expression of BDNF mRNA] (PMID 27392435)
- jinfukang promotes the reaction [Cisplatin results in decreased expression of BDNF mRNA] (PMID 27392435)
- [Cisplatin co-treated with jinfukang] results in decreased expression of BEGAIN mRNA (PMID 27392435)
- [Cisplatin co-treated with jinfukang] results in decreased expression of BEND3P3 mRNA (PMID 27392435)
- [Cisplatin co-treated with jinfukang] results in decreased expression of BEST3 mRNA (PMID 27392435)
- [Cisplatin co-treated with jinfukang] results in increased expression of BEX4 mRNA (PMID 27392435)
- [Cisplatin co-treated with jinfukang] results in increased expression of BHLHA15 mRNA (PMID 27392435)
- [Cisplatin co-treated with jinfukang] results in decreased expression of BHLHE41 mRNA (PMID 27392435)
- [Cisplatin co-treated with jinfukang] results in decreased expression of BICC1 mRNA (PMID 27392435)
- [Cisplatin co-treated with jinfukang] results in decreased expression of BICD1 mRNA (PMID 27392435)
- [Cisplatin co-treated with jinfukang] results in increased expression of BICDL1 mRNA (PMID 27392435)
- [Cisplatin co-treated with jinfukang] results in decreased expression of BICDL2 mRNA (PMID 27392435)
- [Cisplatin co-treated with jinfukang] results in increased expression of BICDL3P mRNA (PMID 27392435)
- [Cisplatin co-treated with jinfukang] results in decreased expression of BICRA mRNA (PMID 27392435)
- [Cisplatin co-treated with jinfukang] results in increased expression of BID mRNA (PMID 27392435)
- [Cisplatin co-treated with jinfukang] results in increased expression of BIN1 mRNA (PMID 27392435)
- [Cisplatin co-treated with jinfukang] results in decreased expression of BIRC5 mRNA (PMID 27392435)
- [Cisplatin co-treated with jinfukang] results in decreased expression of BIRC6 mRNA (PMID 27392435)
- [Cisplatin co-treated with jinfukang] results in increased expression of BLCAP mRNA (PMID 27392435)
- [Cisplatin co-treated with jinfukang] results in increased expression of BLNK mRNA (PMID 27392435)
- Cisplatin promotes the reaction [jinfukang results in decreased expression of BMI1 mRNA] (PMID 27392435)
- jinfukang promotes the reaction [Cisplatin results in decreased expression of BMI1 mRNA] (PMID 27392435)
- [Cisplatin co-treated with jinfukang] results in decreased expression of BMP2K mRNA (PMID 27392435)
- [Cisplatin co-treated with jinfukang] results in decreased expression of BMPER mRNA (PMID 27392435)
- [Cisplatin co-treated with jinfukang] results in decreased expression of BMPR1B mRNA (PMID 27392435)
- Cisplatin promotes the reaction [jinfukang results in decreased expression of BNC1 mRNA] (PMID 27392435)
- jinfukang promotes the reaction [Cisplatin results in decreased expression of BNC1 mRNA] (PMID 27392435)
- [Cisplatin co-treated with jinfukang] results in decreased expression of BNC2 mRNA (PMID 27392435)
- Cisplatin promotes the reaction [jinfukang results in decreased expression of BNIP1 mRNA] (PMID 27392435)
- jinfukang promotes the reaction [Cisplatin results in decreased expression of BNIP1 mRNA] (PMID 27392435)
- [Cisplatin co-treated with jinfukang] results in decreased expression of BOC mRNA (PMID 27392435)
- [Cisplatin co-treated with jinfukang] results in increased expression of BORCS7-ASMT mRNA (PMID 27392435)
- [Cisplatin co-treated with jinfukang] results in increased expression of BORCS8 mRNA (PMID 27392435)
- [Cisplatin co-treated with jinfukang] results in decreased expression of BORCS8-MEF2B mRNA (PMID 27392435)
- [Cisplatin co-treated with jinfukang] results in increased expression of BPHL mRNA (PMID 27392435)
- [Cisplatin co-treated with jinfukang] results in decreased expression of BRAF mRNA (PMID 27392435)
- [Cisplatin co-treated with jinfukang] results in increased expression of BRAT1 mRNA (PMID 27392435)
- [Cisplatin co-treated with jinfukang] results in decreased expression of BRD1 mRNA (PMID 27392435)
- [Cisplatin co-treated with jinfukang] results in decreased expression of BRIP1 mRNA (PMID 27392435)
- [Cisplatin co-treated with jinfukang] results in increased expression of BRMS1L mRNA (PMID 27392435)
- [Cisplatin co-treated with jinfukang] results in increased expression of BSCL2 mRNA (PMID 27392435)
- [Cisplatin co-treated with jinfukang] results in decreased expression of BST1 mRNA (PMID 27392435)
- [Cisplatin co-treated with jinfukang] results in increased expression of BTBD19 mRNA (PMID 27392435)
- [Cisplatin co-treated with jinfukang] results in increased expression of BTBD8 mRNA (PMID 27392435)
- [Cisplatin co-treated with jinfukang] results in decreased expression of BTBD9 mRNA (PMID 27392435)
- [Cisplatin co-treated with jinfukang] results in increased expression of BTD mRNA (PMID 27392435)
- [Cisplatin co-treated with jinfukang] results in decreased expression of BTG1 mRNA (PMID 27392435)
- [Cisplatin co-treated with jinfukang] results in decreased expression of BTN2A1 mRNA (PMID 27392435)
- [Cisplatin co-treated with jinfukang] results in increased expression of BTN3A1 mRNA (PMID 27392435)
- [Cisplatin co-treated with jinfukang] results in increased expression of BTN3A2 mRNA (PMID 27392435)
- [Cisplatin co-treated with jinfukang] results in increased expression of BTN3A3 mRNA (PMID 27392435)
- [Cisplatin co-treated with jinfukang] results in increased expression of BTNL9 mRNA (PMID 27392435)
- [Cisplatin co-treated with jinfukang] results in decreased expression of BUB1B mRNA (PMID 27392435)
- [Cisplatin co-treated with jinfukang] results in increased expression of C10ORF95 mRNA (PMID 27392435)
- [Cisplatin co-treated with jinfukang] results in increased expression of C10ORF95-AS1 mRNA (PMID 27392435)
- [Cisplatin co-treated with jinfukang] results in decreased expression of C11ORF42 mRNA (PMID 27392435)
- [Cisplatin co-treated with jinfukang] results in increased expression of C11ORF71 mRNA (PMID 27392435)
- [Cisplatin co-treated with jinfukang] results in increased expression of C11ORF86 mRNA (PMID 27392435)
- [Cisplatin co-treated with jinfukang] results in decreased expression of C11ORF91 mRNA (PMID 27392435)
- [Cisplatin co-treated with jinfukang] results in increased expression of C15ORF39 mRNA (PMID 27392435)
- [Cisplatin co-treated with jinfukang] results in increased expression of C16ORF74 mRNA (PMID 27392435)
- [Cisplatin co-treated with jinfukang] results in increased expression of C16ORF95 mRNA (PMID 27392435)
- [Cisplatin co-treated with jinfukang] results in increased expression of C17ORF100 mRNA (PMID 27392435)
- [Cisplatin co-treated with jinfukang] results in decreased expression of C19ORF18 mRNA (PMID 27392435)
- [Cisplatin co-treated with jinfukang] results in decreased expression of C19ORF38 mRNA (PMID 27392435)
- [Cisplatin co-treated with jinfukang] results in increased expression of C19ORF73 mRNA (PMID 27392435)
- [Cisplatin co-treated with jinfukang] results in increased expression of C1GALT1C1 mRNA (PMID 27392435)
- [Cisplatin co-treated with jinfukang] results in increased expression of C1ORF116 mRNA (PMID 27392435)
- [Cisplatin co-treated with jinfukang] results in increased expression of C1ORF216 mRNA (PMID 27392435)
- [Cisplatin co-treated with jinfukang] results in increased expression of C1QTNF1-AS1 mRNA (PMID 27392435)
- [Cisplatin co-treated with jinfukang] results in increased expression of C1QTNF6 mRNA (PMID 27392435)
- [Cisplatin co-treated with jinfukang] results in increased expression of C1R mRNA (PMID 27392435)
- [Cisplatin co-treated with jinfukang] results in increased expression of C1RL mRNA (PMID 27392435)
- [Cisplatin co-treated with jinfukang] results in increased expression of C1S mRNA (PMID 27392435)
- [Cisplatin co-treated with jinfukang] results in increased expression of C20ORF144 mRNA (PMID 27392435)
- [Cisplatin co-treated with jinfukang] results in decreased expression of C20ORF204 mRNA (PMID 27392435)
- [Cisplatin co-treated with jinfukang] results in decreased expression of C21ORF91 mRNA (PMID 27392435)
- [Cisplatin co-treated with jinfukang] results in increased expression of C22ORF23 mRNA (PMID 27392435)
- [Cisplatin co-treated with jinfukang] results in increased expression of C2ORF15 mRNA (PMID 27392435)
- [Cisplatin co-treated with jinfukang] results in increased expression of C2ORF68 mRNA (PMID 27392435)
- [Cisplatin co-treated with jinfukang] results in increased expression of C2ORF74 mRNA (PMID 27392435)
- [Cisplatin co-treated with jinfukang] results in increased expression of C3ORF18 mRNA (PMID 27392435)
- [Cisplatin co-treated with jinfukang] results in decreased expression of C3ORF20 mRNA (PMID 27392435)
- [Cisplatin co-treated with jinfukang] results in decreased expression of C3ORF80 mRNA (PMID 27392435)
- [Cisplatin co-treated with jinfukang] results in decreased expression of C4BPB mRNA (PMID 27392435)
- [Cisplatin co-treated with jinfukang] results in increased expression of C4ORF36 mRNA (PMID 27392435)
- [Cisplatin co-treated with jinfukang] results in decreased expression of C5ORF34 mRNA (PMID 27392435)
- [Cisplatin co-treated with jinfukang] results in decreased expression of C6ORF141 mRNA (PMID 27392435)
- [Cisplatin co-treated with jinfukang] results in increased expression of C7ORF57 mRNA (PMID 27392435)
- [Cisplatin co-treated with jinfukang] results in increased expression of C8ORF82 mRNA (PMID 27392435)
- [Cisplatin co-treated with jinfukang] results in decreased expression of C8ORF88 mRNA (PMID 27392435)
- [Cisplatin co-treated with jinfukang] results in decreased expression of C9ORF40 mRNA (PMID 27392435)
- [Cisplatin co-treated with jinfukang] results in increased expression of CA12 mRNA (PMID 27392435)
- [Cisplatin co-treated with jinfukang] results in decreased expression of CA13 mRNA (PMID 27392435)
- [Cisplatin co-treated with jinfukang] results in decreased expression of CAB39L mRNA (PMID 27392435)
- [Cisplatin co-treated with jinfukang] results in decreased expression of CABCOCO1 mRNA (PMID 27392435)
- [Cisplatin co-treated with jinfukang] results in increased expression of CABYR mRNA (PMID 27392435)
- [Cisplatin co-treated with jinfukang] results in decreased expression of CACHD1 mRNA (PMID 27392435)
- [Cisplatin co-treated with jinfukang] results in decreased expression of CACNA1D mRNA (PMID 27392435)
- [Cisplatin co-treated with jinfukang] results in decreased expression of CACNA1H mRNA (PMID 27392435)
- [Cisplatin co-treated with jinfukang] results in decreased expression of CACNA2D1 mRNA (PMID 27392435)
- [Cisplatin co-treated with jinfukang] results in increased expression of CACNG6 mRNA (PMID 27392435)
- Cisplatin promotes the reaction [jinfukang results in decreased expression of CADM1 mRNA] (PMID 27392435)
- jinfukang promotes the reaction [Cisplatin results in decreased expression of CADM1 mRNA] (PMID 27392435)
- [Cisplatin co-treated with jinfukang] results in decreased expression of CALCB mRNA (PMID 27392435)
- [Cisplatin co-treated with jinfukang] results in increased expression of CALCOCO1 mRNA (PMID 27392435)
- [Cisplatin co-treated with jinfukang] results in decreased expression of CALM2 mRNA (PMID 27392435)
- [Cisplatin co-treated with jinfukang] results in increased expression of CALML6 mRNA (PMID 27392435)
- [Cisplatin co-treated with jinfukang] results in increased expression of CALY mRNA (PMID 27392435)
- [Cisplatin co-treated with jinfukang] results in increased expression of CAMK1 mRNA (PMID 27392435)
- [Cisplatin co-treated with jinfukang] results in decreased expression of CAMK1D mRNA (PMID 27392435)
- Cisplatin promotes the reaction [jinfukang results in decreased expression of CAMK1D mRNA] (PMID 27392435)
- jinfukang promotes the reaction [Cisplatin results in decreased expression of CAMK1D mRNA] (PMID 27392435)
- [Cisplatin co-treated with jinfukang] results in decreased expression of CAMK2D mRNA (PMID 27392435)
- [Cisplatin co-treated with jinfukang] results in increased expression of CAMK2G mRNA (PMID 27392435)
- [Cisplatin co-treated with jinfukang] results in decreased expression of CAMKMT mRNA (PMID 27392435)
- [Cisplatin co-treated with jinfukang] results in decreased expression of CAMSAP2 mRNA (PMID 27392435)
- [Cisplatin co-treated with jinfukang] results in increased expression of CANT1 mRNA (PMID 27392435)
- [Cisplatin co-treated with jinfukang] results in decreased expression of CAP2 mRNA (PMID 27392435)
- [Cisplatin co-treated with jinfukang] results in increased expression of CAPG mRNA (PMID 27392435)
- [Cisplatin co-treated with jinfukang] results in increased expression of CAPN1 mRNA (PMID 27392435)
- [Cisplatin co-treated with jinfukang] results in increased expression of CAPN5 mRNA (PMID 27392435)
- [Cisplatin co-treated with jinfukang] results in increased expression of CAPS mRNA (PMID 27392435)
- [Cisplatin co-treated with jinfukang] results in decreased expression of CAPS2 mRNA (PMID 27392435)
- [Cisplatin co-treated with jinfukang] results in decreased expression of CAPZB mRNA (PMID 27392435)
- [Cisplatin co-treated with jinfukang] results in increased expression of CARD10 mRNA (PMID 27392435)
- [Cisplatin co-treated with jinfukang] results in increased expression of CARF mRNA (PMID 27392435)
- [Cisplatin co-treated with jinfukang] results in decreased expression of CASC15 mRNA (PMID 27392435)
- [Cisplatin co-treated with jinfukang] results in increased expression of CASKIN1 mRNA (PMID 27392435)
- [Cisplatin co-treated with jinfukang] results in increased expression of CASP1 mRNA (PMID 27392435)
- Cisplatin promotes the reaction [jinfukang results in increased expression of CASP1 mRNA] (PMID 27392435)
- jinfukang promotes the reaction [Cisplatin results in increased expression of CASP1 mRNA] (PMID 27392435)
- [Cisplatin co-treated with jinfukang] results in increased expression of CASP10 mRNA (PMID 27392435)
- [Cisplatin co-treated with jinfukang] results in increased expression of CASP6 mRNA (PMID 27392435)
- [Cisplatin co-treated with jinfukang] results in increased expression of CASP8 mRNA (PMID 27392435)
- [Cisplatin co-treated with jinfukang] results in decreased expression of CASS4 mRNA (PMID 27392435)
- [Cisplatin co-treated with jinfukang] results in increased expression of CASTOR1 mRNA (PMID 27392435)
- [Cisplatin co-treated with jinfukang] results in increased expression of CASTOR3P mRNA (PMID 27392435)
- [Cisplatin co-treated with jinfukang] results in increased expression of CATIP mRNA (PMID 27392435)
- [Cisplatin co-treated with jinfukang] results in decreased expression of CATSPERH mRNA (PMID 27392435)
- [Cisplatin co-treated with jinfukang] results in decreased expression of CAVIN1 mRNA (PMID 27392435)
- [Cisplatin co-treated with jinfukang] results in increased expression of CAVIN2 mRNA (PMID 27392435)
- [Cisplatin co-treated with jinfukang] results in increased expression of CBR1 mRNA (PMID 27392435)
- [Cisplatin co-treated with jinfukang] results in increased expression of CBR3 mRNA (PMID 27392435)
- [Cisplatin co-treated with jinfukang] results in increased expression of CBR4 mRNA (PMID 27392435)
- [Cisplatin co-treated with jinfukang] results in increased expression of CBS mRNA (PMID 27392435)
- [Cisplatin co-treated with jinfukang] results in decreased expression of CBX5 mRNA (PMID 27392435)
- [Cisplatin co-treated with jinfukang] results in increased expression of CBX7 mRNA (PMID 27392435)
- [Cisplatin co-treated with jinfukang] results in increased expression of CC2D1A mRNA (PMID 27392435)
- [Cisplatin co-treated with jinfukang] results in decreased expression of CCBE1 mRNA (PMID 27392435)
- [Cisplatin co-treated with jinfukang] results in increased expression of CCDC106 mRNA (PMID 27392435)
- [Cisplatin co-treated with jinfukang] results in decreased expression of CCDC112 mRNA (PMID 27392435)
- [Cisplatin co-treated with jinfukang] results in increased expression of CCDC121 mRNA (PMID 27392435)
- [Cisplatin co-treated with jinfukang] results in increased expression of CCDC134 mRNA (PMID 27392435)
- [Cisplatin co-treated with jinfukang] results in decreased expression of CCDC146 mRNA (PMID 27392435)
- [Cisplatin co-treated with jinfukang] results in decreased expression of CCDC148 mRNA (PMID 27392435)
- [Cisplatin co-treated with jinfukang] results in decreased expression of CCDC149 mRNA (PMID 27392435)
- [Cisplatin co-treated with jinfukang] results in increased expression of CCDC159 mRNA (PMID 27392435)
- [Cisplatin co-treated with jinfukang] results in increased expression of CCDC167 mRNA (PMID 27392435)
- [Cisplatin co-treated with jinfukang] results in decreased expression of CCDC171 mRNA (PMID 27392435)
- [Cisplatin co-treated with jinfukang] results in decreased expression of CCDC18 mRNA (PMID 27392435)
- [Cisplatin co-treated with jinfukang] results in decreased expression of CCDC181 mRNA (PMID 27392435)
- [Cisplatin co-treated with jinfukang] results in increased expression of CCDC18-AS1 mRNA (PMID 27392435)
- [Cisplatin co-treated with jinfukang] results in increased expression of CCDC24 mRNA (PMID 27392435)
- [Cisplatin co-treated with jinfukang] results in decreased expression of CCDC28B mRNA (PMID 27392435)
- [Cisplatin co-treated with jinfukang] results in increased expression of CCDC3 mRNA (PMID 27392435)
- [Cisplatin co-treated with jinfukang] results in increased expression of CCDC34 mRNA (PMID 27392435)
- [Cisplatin co-treated with jinfukang] results in increased expression of CCDC43 mRNA (PMID 27392435)
- [Cisplatin co-treated with jinfukang] results in decreased expression of CCDC50 mRNA (PMID 27392435)
- [Cisplatin co-treated with jinfukang] results in increased expression of CCDC51 mRNA (PMID 27392435)
- [Cisplatin co-treated with jinfukang] results in increased expression of CCDC56 mRNA (PMID 27392435)
- [Cisplatin co-treated with jinfukang] results in decreased expression of CCDC62 mRNA (PMID 27392435)
- [Cisplatin co-treated with jinfukang] results in increased expression of CCDC63 mRNA (PMID 27392435)
- [Cisplatin co-treated with jinfukang] results in decreased expression of CCDC68 mRNA (PMID 27392435)
- [Cisplatin co-treated with jinfukang] results in increased expression of CCDC69 mRNA (PMID 27392435)
- [Cisplatin co-treated with jinfukang] results in decreased expression of CCDC80 mRNA (PMID 27392435)
- [Cisplatin co-treated with jinfukang] results in decreased expression of CCDC85B mRNA (PMID 27392435)
- [Cisplatin co-treated with jinfukang] results in increased expression of CCDC9B mRNA (PMID 27392435)
- [Cisplatin co-treated with jinfukang] results in decreased expression of CCER2 mRNA (PMID 27392435)
- [Cisplatin co-treated with jinfukang] results in increased expression of CCL2 mRNA (PMID 27392435)
- [Cisplatin co-treated with jinfukang] results in increased expression of CCL26 mRNA (PMID 27392435)
- Cisplatin promotes the reaction [jinfukang results in decreased expression of CCN1 mRNA] (PMID 27392435)
- jinfukang promotes the reaction [Cisplatin results in decreased expression of CCN1 mRNA] (PMID 27392435)
- [Cisplatin co-treated with jinfukang] results in decreased expression of CCN2 mRNA (PMID 27392435)
- [Cisplatin co-treated with jinfukang] results in increased expression of CCN3 mRNA (PMID 27392435)
- [Cisplatin co-treated with jinfukang] results in decreased expression of CCNB2 mRNA (PMID 27392435)
- [Cisplatin co-treated with jinfukang] results in decreased expression of CCND2 mRNA (PMID 27392435)
- [Cisplatin co-treated with jinfukang] results in increased expression of CCNG2 mRNA (PMID 27392435)
- [Cisplatin co-treated with jinfukang] results in decreased expression of CCNH mRNA (PMID 27392435)
- [Cisplatin co-treated with jinfukang] results in increased expression of CCNK mRNA (PMID 27392435)
- [Cisplatin co-treated with jinfukang] results in decreased expression of CCNT1 mRNA (PMID 27392435)
- [Cisplatin co-treated with jinfukang] results in increased expression of CCPG1 mRNA (PMID 27392435)
- [Cisplatin co-treated with jinfukang] results in increased expression of CCR7 mRNA (PMID 27392435)
- [Cisplatin co-treated with jinfukang] results in increased expression of CCS mRNA (PMID 27392435)
- [Cisplatin co-treated with jinfukang] results in decreased expression of CD163L1 mRNA (PMID 27392435)
- [Cisplatin co-treated with jinfukang] results in increased expression of CD22 mRNA (PMID 27392435)
- Cisplatin promotes the reaction [jinfukang results in decreased expression of CD274 mRNA] (PMID 27392435)
- jinfukang promotes the reaction [Cisplatin results in decreased expression of CD274 mRNA] (PMID 27392435)
- [Cisplatin co-treated with jinfukang] results in increased expression of CD302 mRNA (PMID 27392435)
- [Cisplatin co-treated with jinfukang] results in decreased expression of CD38 mRNA (PMID 27392435)
- [Cisplatin co-treated with jinfukang] results in increased expression of CD40 mRNA (PMID 27392435)
- [Cisplatin co-treated with jinfukang] results in decreased expression of CD59 mRNA (PMID 27392435)
- [Cisplatin co-treated with jinfukang] results in increased expression of CD68 mRNA (PMID 27392435)
- [Cisplatin co-treated with jinfukang] results in increased expression of CD82 mRNA (PMID 27392435)
- [Cisplatin co-treated with jinfukang] results in increased expression of CD83 mRNA (PMID 27392435)
- [Cisplatin co-treated with jinfukang] results in decreased expression of CD8A mRNA (PMID 27392435)
- [Cisplatin co-treated with jinfukang] results in increased expression of CDA mRNA (PMID 27392435)
- [Cisplatin co-treated with jinfukang] results in increased expression of CDAN1 mRNA (PMID 27392435)
- [Cisplatin co-treated with jinfukang] results in decreased expression of CDC14A mRNA (PMID 27392435)
